Interleukin-1 receptor accessory protein (gene IL1RAP, UniProt Q9NPH3, HMDBP12401); also called IL-1 receptor accessory protein, IL-1RAcP, Interleukin-1 receptor 3, IL-1R-3, IL-1R3

Organism: Homo sapiens
EC: 3.2.2.6
Specific function: Coreceptor for IL1RL2 in the IL-36 signaling system (By similarity). Coreceptor with IL1R1 in the IL-1 signaling system. Associates with IL1R1 bound to IL1B to form the high affinity interleukin-1 receptor complex which mediates interleukin-1-dependent activation of NF-kappa-B and other pathways. Signaling involves the recruitment of adapter molecules such as TOLLIP, MYD88, and IRAK1 or IRAK2 via the respective TIR domains of the receptor/coreceptor subunits. Recruits TOLLIP to the signaling complex. Does not bind to interleukin-1 alone; binding of IL1RN to IL1R1, prevents its association with IL1R1 to form a signaling complex. The cellular response is modulated through a non-signaling association with the membrane IL1R2 decoy receptor. Coreceptor for IL1RL1 in the IL-33 signaling system. Can bidirectionally induce pre- and postsynaptic differentiation of neurons by trans-synaptically binding to PTPRD (By similarity). May play a role in IL1B-mediated costimulation of IFNG production from T-helper 1 (Th1) cells (Probable).Associates with secreted ligand-bound IL1R2 and increases the affinity of secreted IL1R2 for IL1B; this complex formation may be the dominant mechanism for neutralization of IL1B by secreted/soluble receptors (PubMed:12530978). Enhances the ability of secreted IL1R1 to inhibit IL-33 signaling (By similarity).Unable to mediate canonical IL-1 signaling (PubMed:19481478). Required for Src phosphorylation by IL1B. May be involved in IL1B-potentiated NMDA-induced calcium influx in neurons (By similarity).
Domains: TIR (PF01582), Ig_6 (PF18452)

Pathways
Cytokine-cytokine receptor interaction (map04060); Inflammatory mediator regulation of TRP channels (map04750); MAPK signaling pathway (map04010); Th17 cell differentiation (map04659)

Gene Ontology
Biological process: protein-containing complex assembly; immune response; cytokine-mediated signaling pathway; interleukin-1-mediated signaling pathway; positive regulation of NF-kappaB transcription factor activity; positive regulation of interleukin-6 production; regulation of presynapse assembly; interleukin-33-mediated signaling pathway; positive regulation of interleukin-13 production; positive regulation of interleukin-4 production; positive regulation of interleukin-5 production; positive regulation of synapse assembly; regulation of postsynaptic density assembly; synaptic membrane adhesion; trans-synaptic signaling by trans-synaptic complex; innate immune response; inflammatory response
Cellular component: membrane; integral to plasma membrane; plasma membrane; glutamatergic synapse; extracellular region
Molecular function: interleukin-33 receptor activity; interleukin-1 receptor binding; interleukin-1 receptor activity; NAD+ nucleotidase, cyclic ADP-ribose generating; NAD(P)+ nucleosidase activity

References
PMID 15489334, PMID 18669648, PMID 19690332, PMID 19369195, PMID 16641997, PMID 20068231, PMID 23186163, PMID 10653850, PMID 9371760, PMID 10799889, PMID 12781872, PMID 17949817, PMID 19481478, PMID 9862719, PMID 12659850, PMID 12530978, PMID 19836339, PMID 22723552, PMID 23479569, PMID 25595648